# Slc6a5 (solute carrier family 6 member 5)

Organism: Rattus norvegicus
Source: PhosphoSitePlus regulatory sites

Modified sites with a known effect (4):
- K751 ubiquitylation: GRFIERLkLVCSPQP | function: protein degradation; ubiquitination; intracellular localization | process: endocytosis, induced; transcription, altered | note: LNX2 mediated degradation was slower and seen after 48 hours, PKC regulation of SLC6A5 activity, modulation in the glycine transport activity of SLC6A5 | PMID 23484054; 31628376
- K773 ubiquitylation: QHRGERYkNMIDPLG | function: protein degradation; ubiquitination; intracellular localization | process: endocytosis, induced; transcription, altered | note: LNX2 mediated degradation was slower and seen after 48 hours, PKC regulation of SLC6A5 activity, modulation in the glycine transport activity of SLC6A5 | PMID 23484054; 31628376
- K787 ubiquitylation: GTSSLGLkLPVKDLE | function: protein degradation; ubiquitination; intracellular localization | process: endocytosis, induced; transcription, altered | note: LNX2 mediated degradation was slower and seen after 48 hours, PKC regulation of SLC6A5 activity, modulation in the glycine transport activity of SLC6A5 | PMID 23484054; 31628376
- K791 ubiquitylation: LGLKLPVkDLELGTQ | function: protein degradation; ubiquitination; intracellular localization | process: endocytosis, induced; transcription, altered | note: LNX2 mediated degradation was slower and seen after 48 hours, PKC regulation of SLC6A5 activity, modulation in the glycine transport activity of SLC6A5 | PMID 23484054; 31628376

Protein type: Membrane protein, integral; Membrane protein, multi-pass; Transporter; Transporter, SLC family
UniProt: P58295
